Relations of Homo sapiens GALNT15 in HumanCyc, through Pathway Commons
These relations were computed from reaction records, so a cited paper may support only one of the underlying steps.

GALNT15 catalyses a step that follows the step catalysed by CDC14A; CDC14B; CDC14C; CDKN3; CHP1; CTDNEP1; CTDP1; CTDSP1; CTDSP2; DUSP1; DUSP10; DUSP12; DUSP13A; DUSP13B; DUSP14; DUSP15; DUSP16; DUSP18; DUSP19; DUSP2; DUSP21; DUSP22; DUSP23; DUSP26; DUSP28.
GALNT15 catalyses a step that follows the step catalysed by DUSP29; DUSP3; DUSP4; DUSP5; DUSP6; DUSP7; DUSP8; DUSP9; EPM2A; GALE [PMID 15175331]; ILKAP; OGA [PMID 11788610]; PHLPP1; PHLPP2; PPEF1; PPEF2; PPM1A; PPM1B; PPM1D; PPM1E; PPM1F; PPM1G; PPM1H; PPM1J; PPM1K.
GALNT15 catalyses a step that follows the step catalysed by PPM1L; PPM1M; PPM1N; PPP1CA; PPP1CC; PPP1R10; PPP1R1C; PPP1R2C; PPP1R2P1; PPP1R3B; PPP1R3C; PPP1R3D; PPP1R7; PPP2CA; PPP2R1A; PPP2R5C; PPP3CA; PPP3CB; PPP3CC; PPP3R2; PPP4C; PPP4R1L; PPP4R2; PPP5C; PPP6C.
GALNT15 catalyses a step that follows the step catalysed by PPTC7; PTEN [PMID 9256433]; PTPMT1; SSH1; SSH2; SSH3; SSU72; UBLCP1; UGT2A1.
GALNT15 catalyses a step that precedes the step catalysed by NME1 [PMID 9924799]; NME2 [PMID 9924799]; NME2P1; NME3; NME4 [PMID 9098850]; NME5; NME6; NME7; RRM1 [PMID 16376858]; RRM2 [PMID 16376858]; RRM2B.
GALNT15 controls consumption of UDP-N-acetyl-alpha-D-galactosamine(2-).
GALNT15 controls production of UDP(3-) [PMID 9295285, 9394011, 9765313, 10767557, 12417297, 12507512 and 3 more].